EC 2.7.7.83, UDP-N-acetylgalactosamine diphosphorylase (SABIO-RK enzyme)
Other names: EC Classification 2.7.7.83
Class: Transferases > Transferring phosphorous-containing groups > Nucleotidyltransferases

Reactions measured:
- UTP + N-Acetyl-D-galactosamine 1-phosphate <-> Diphosphate + UDP-N-acetyl-D-galactosamine